Cadmium (part 6 of 30)
Mus musculus, Comparative Toxicogenomics Database, MeSH D002104

- [Cadmium Chloride results in increased abundance of Cadmium] which results in decreased expression of CREB1 protein (PMID 32735850)
- Curcumin inhibits the reaction [[Cadmium Chloride results in increased abundance of Cadmium] which results in decreased expression of CREB1 protein] (PMID 32735850)
- Pioglitazone inhibits the reaction [[Cadmium Chloride results in increased abundance of Cadmium] which results in decreased expression of CREB1 protein] (PMID 32735850)
- [Cadmium Chloride results in increased abundance of Cadmium] which results in decreased expression of CREBBP mRNA (PMID 37236586)
- [Cadmium Chloride results in increased abundance of Cadmium] which results in increased expression of CREBRF mRNA (PMID 37236586)
- [Cadmium Chloride results in increased abundance of Cadmium] which results in decreased expression of CREBZF mRNA (PMID 37236586, 37325564)
- [Cadmium Chloride results in increased abundance of Cadmium] which results in decreased expression of CREG1 mRNA (PMID 37236586)
- [Cadmium Chloride results in increased abundance of Cadmium] which results in decreased expression of CREM mRNA (PMID 37236586)
- [Cadmium Chloride results in increased abundance of Cadmium] which results in increased expression of CRIP1 mRNA (PMID 37236586)
- [Cadmium Chloride results in increased abundance of Cadmium] which results in decreased expression of CRIPT mRNA (PMID 37236586)
- [Cadmium Chloride results in increased abundance of Cadmium] which results in increased expression of CRLF3 mRNA (PMID 37236586)
- [Cadmium Chloride results in increased abundance of Cadmium] which results in decreased expression of CRLS1 mRNA (PMID 37236586)
- [Cadmium Chloride results in increased abundance of Cadmium] which results in decreased expression of CRNKL1 mRNA (PMID 37236586)
- [Cadmium Chloride results in increased abundance of Cadmium] which results in increased expression of CROCC mRNA (PMID 37236586)
- [Cadmium Chloride results in increased abundance of Cadmium] which results in decreased expression of CRTC2 mRNA (PMID 37236586)
- [Cadmium Chloride results in increased abundance of Cadmium] which results in increased expression of CRY2 mRNA (PMID 37236586)
- [arsenite co-treated with Cadmium] promotes the reaction [Mercury results in increased expression of CRYAB protein] (PMID 15590893)
- [arsenite co-treated with Mercury] promotes the reaction [Cadmium results in increased expression of CRYAB protein] (PMID 15590893)
- arsenite promotes the reaction [Cadmium results in increased expression of CRYAB protein] (PMID 15590893)
- Cadmium promotes the reaction [arsenite results in increased expression of CRYAB protein] (PMID 15590893)
- CRYAB protein results in decreased susceptibility to Cadmium (PMID 15590893)
- [Mercury co-treated with Cadmium] promotes the reaction [arsenite results in increased expression of CRYAB protein] (PMID 15590893)
- [Cadmium Chloride results in increased abundance of Cadmium] which results in decreased expression of CRYBG1 mRNA (PMID 37236586)
- [Cadmium Chloride results in increased abundance of Cadmium] which results in increased expression of CRYL1 mRNA (PMID 37236586)
- [Cadmium Chloride results in increased abundance of Cadmium] which results in increased expression of CRYM mRNA (PMID 37236586)
- [Cadmium Chloride results in increased abundance of Cadmium] which results in increased expression of CRYZ mRNA (PMID 37236586)
- [Cadmium Chloride results in increased abundance of Cadmium] which affects the expression of CSAD mRNA (PMID 37236586)
- [Cadmium Chloride results in increased abundance of Cadmium] which results in decreased expression of CSDC2 mRNA (PMID 37325564)
- [Cadmium Chloride results in increased abundance of Cadmium] which affects the expression of CSDE1 mRNA (PMID 28111341)
- 1,2-bis(2-aminophenoxy)ethane N,N,N',N'-tetraacetic acid acetoxymethyl ester affects the reaction [[Cadmium co-treated with TNFSF11 protein co-treated with CSF1R protein] affects the expression of NFATC1 protein] (PMID 32522522)
- 2-aminoethoxydiphenyl borate affects the reaction [[Cadmium co-treated with TNFSF11 protein co-treated with CSF1R protein] affects the expression of NFATC1 protein] (PMID 32522522)
- [Cadmium Chloride results in increased abundance of Cadmium] which results in increased expression of CSF1R mRNA (PMID 37236586)
- [Cadmium co-treated with TNFSF11 protein co-treated with CSF1R protein] affects the expression of FOS mRNA (PMID 32522522)
- [Cadmium co-treated with TNFSF11 protein co-treated with CSF1R protein] affects the expression of NFATC1 mRNA (PMID 32522522)
- [Cadmium co-treated with TNFSF11 protein co-treated with CSF1R protein] affects the expression of NFATC1 protein (PMID 32522522)
- KN 93 affects the reaction [[Cadmium co-treated with TNFSF11 protein co-treated with CSF1R protein] affects the expression of NFATC1 protein] (PMID 32522522)
- STO 609 affects the reaction [[Cadmium co-treated with TNFSF11 protein co-treated with CSF1R protein] affects the expression of NFATC1 protein] (PMID 32522522)
- W 7 affects the reaction [[Cadmium co-treated with TNFSF11 protein co-treated with CSF1R protein] affects the expression of NFATC1 protein] (PMID 32522522)
- [Cadmium co-treated with Dextran Sulfate] results in increased expression of CSF3 protein (PMID 32711312)
- [Cadmium Chloride results in increased abundance of Cadmium] which results in increased expression of CSGALNACT1 mRNA (PMID 37236586, 37325564)
- [Cadmium Chloride results in increased abundance of Cadmium] which affects the expression of CSK mRNA (PMID 37236586)
- [Cadmium Chloride results in increased abundance of Cadmium] which results in increased expression of CSK mRNA (PMID 37236586)
- Nifedipine promotes the reaction [Cadmium results in decreased expression of CSN2 mRNA] (PMID 21167921)
- [Cadmium Chloride results in increased abundance of Cadmium] which results in decreased expression of CSNK1D mRNA (PMID 37236586)
- [Cadmium Chloride results in increased abundance of Cadmium] which results in increased expression of CSNK1G3 mRNA (PMID 37325564)
- [Cadmium Chloride results in increased abundance of Cadmium] which results in increased expression of CSRNP1 mRNA (PMID 37236586)
- [Cadmium Chloride results in increased abundance of Cadmium] which affects the expression of CSRNP3 mRNA (PMID 28111341)
- [Cadmium Chloride results in increased abundance of Cadmium] which results in decreased expression of CSRP2 mRNA (PMID 37236586)
- [Cadmium Chloride results in increased abundance of Cadmium] which results in increased expression of CSTB mRNA (PMID 37236586)
- [Cadmium Chloride results in increased abundance of Cadmium] which results in increased expression of CSTF3 mRNA (PMID 37236586)
- [Cadmium Chloride results in increased abundance of Cadmium] which results in decreased expression of CTBP2 mRNA (PMID 28111341)
- [Cadmium Chloride results in increased abundance of Cadmium] which results in increased expression of CTBS mRNA (PMID 37236586)
- [Cadmium Chloride results in increased abundance of Cadmium] which results in decreased expression of CTDP1 mRNA (PMID 37236586)
- [Cadmium Chloride results in increased abundance of Cadmium] which results in increased expression of CTDSPL mRNA (PMID 37236586)
- [Cadmium Chloride results in increased abundance of Cadmium] which affects the expression of CTDSPL2 mRNA (PMID 28111341)
- [Cadmium Chloride results in increased abundance of Cadmium] which results in decreased expression of CTDSPL2 mRNA (PMID 37236586)
- [Cadmium Chloride results in increased abundance of Cadmium] which results in increased expression of CTF1 mRNA (PMID 37236586)
- [Cadmium Chloride results in increased abundance of Cadmium] which results in decreased expression of CTH mRNA (PMID 37236586)
- [Cadmium Chloride results in increased abundance of Cadmium] which results in increased expression of CTH mRNA (PMID 31048218)
- [Cadmium Chloride results in increased abundance of Cadmium] which results in increased expression of CTH protein (PMID 31048218)
- CTH protein affects the reaction [[Cadmium Chloride results in increased abundance of Cadmium] which results in increased expression of HMOX1 protein] (PMID 31166132)
- CTH protein affects the reaction [[Cadmium Chloride results in increased abundance of Cadmium] which results in increased expression of NFE2L2 protein] (PMID 31166132)
- CTH protein affects the reaction [[NFE2L2 protein affects the susceptibility to [Cadmium Chloride results in increased abundance of Cadmium]] which affects the activity of GPT protein] (PMID 31166132)
- CTH protein affects the susceptibility to [Cadmium Chloride results in increased abundance of Cadmium] (PMID 31166132)
- [CTH protein affects the susceptibility to [Cadmium Chloride results in increased abundance of Cadmium]] which affects the activity of GPT protein (PMID 31166132)
- MT1 protein affects the reaction [[Cadmium Chloride results in increased abundance of Cadmium] which results in increased expression of CTH protein] (PMID 31048218)
- MT1 protein affects the reaction [sodium bisulfide promotes the reaction [[Cadmium Chloride results in increased abundance of Cadmium] which results in increased expression of CTH protein]] (PMID 31048218)
- NFE2L2 protein affects the reaction [[CTH protein affects the susceptibility to [Cadmium Chloride results in increased abundance of Cadmium]] which affects the activity of GPT protein] (PMID 31166132)
- sodium bisulfide promotes the reaction [[Cadmium Chloride results in increased abundance of Cadmium] which results in increased expression of CTH protein] (PMID 31048218)
- [Cadmium Chloride results in increased abundance of Cadmium] which results in increased expression of CTLA2A mRNA (PMID 37325564)
- [Cadmium Chloride results in increased abundance of Cadmium] which results in increased expression of CTNNAL1 mRNA (PMID 37325564)
- [6-formylindolo(3,2-b)carbazole co-treated with Cadmium] results in increased expression of CTNNB1 mRNA (PMID 29808276)
- [[Cadmium Chloride results in increased abundance of Cadmium] which co-treated with TNFSF11 protein] results in increased expression of CTNNB1 protein (PMID 35772369)
- [Cadmium Chloride results in increased abundance of Cadmium] which results in decreased expression of CTR9 mRNA (PMID 37236586)
- [Cadmium Chloride results in increased abundance of Cadmium] which results in decreased expression of CTRL mRNA (PMID 37236586)
- [Cadmium Chloride results in increased abundance of Cadmium] which results in increased expression of CTS6 mRNA (PMID 37325564)
- [Cadmium Chloride results in increased abundance of Cadmium] which results in increased expression of CTSA mRNA (PMID 28111341)
- [Cadmium Chloride results in increased abundance of Cadmium] which results in increased expression of CTSB protein (PMID 31862506)
- TFE3 protein affects the reaction [Cadmium results in increased expression of CTSB mRNA] (PMID 30324847)
- [Cadmium Chloride results in increased abundance of Cadmium] which results in increased expression of CTSC mRNA (PMID 37236586)
- TFE3 protein affects the reaction [Cadmium results in increased expression of CTSD mRNA] (PMID 30324847)
- [Cadmium Chloride results in increased abundance of Cadmium] which results in decreased expression of CTSF mRNA (PMID 37325564)
- [Tetradecanoylphorbol Acetate co-treated with [Cadmium Chloride results in increased abundance of Cadmium]] affects the expression of CTSH mRNA (PMID 31904401)
- [Cadmium Chloride results in increased abundance of Cadmium] which results in increased expression of CTSJ mRNA (PMID 37325564)
- Acetylcysteine affects the reaction [NFE2L2 protein affects the reaction [Cadmium results in increased expression of CTSK mRNA]] (PMID 38896780)
- Acetylcysteine inhibits the reaction [Cadmium results in increased expression of CTSK mRNA] (PMID 38896780)
- [Cadmium Chloride results in increased abundance of Cadmium] which results in increased expression of CTSK protein (PMID 31793751)
- mitoquinone affects the reaction [NFE2L2 protein affects the reaction [Cadmium results in increased expression of CTSK mRNA]] (PMID 38896780)
- NFE2L1 protein affects the reaction [NFE2L2 protein affects the reaction [Cadmium results in increased expression of CTSK mRNA]] (PMID 38896780)
- NFE2L2 protein affects the reaction [Cadmium results in increased expression of CTSK mRNA] (PMID 38896780)
- NFE2L2 protein inhibits the reaction [Cadmium results in increased expression of CTSK mRNA] (PMID 38896780)
- [Cadmium Chloride results in increased abundance of Cadmium] which results in decreased expression of CTSL mRNA (PMID 37236586)
- [Cadmium Chloride results in increased abundance of Cadmium] which results in increased expression of CTSM mRNA (PMID 37325564)
- [Cadmium Chloride results in increased abundance of Cadmium] which results in increased expression of CTSQ mRNA (PMID 37325564)
- [Cadmium Chloride results in increased abundance of Cadmium] which results in increased expression of CTSR mRNA (PMID 37325564)
- [Cadmium Chloride results in increased abundance of Cadmium] which results in decreased expression of CTTN mRNA (PMID 37236586)
- [Cadmium Chloride results in increased abundance of Cadmium] which results in decreased expression of CTU2 mRNA (PMID 37236586)
- [Cadmium Chloride results in increased abundance of Cadmium] which results in decreased expression of CTXN1 mRNA (PMID 37325564)
- [Cadmium Chloride results in increased abundance of Cadmium] which results in increased expression of CUBN mRNA (PMID 37325564)
- [Cadmium Chloride results in increased abundance of Cadmium] which results in increased expression of CUEDC1 mRNA (PMID 37236586)
- [Cadmium Chloride results in increased abundance of Cadmium] which results in increased expression of CUEDC2 mRNA (PMID 28111341)
- [Cadmium Chloride results in increased abundance of Cadmium] which results in decreased expression of CUL3 mRNA (PMID 37236586)
- [Cadmium Chloride results in increased abundance of Cadmium] which results in decreased expression of CUL5 mRNA (PMID 37236586)
- [Cadmium Chloride results in increased abundance of Cadmium] which results in increased expression of CUL5 mRNA (PMID 28111341)
- [Cadmium Chloride results in increased abundance of Cadmium] which results in increased expression of CUL7 mRNA (PMID 37236586)
- [Cadmium Chloride results in increased abundance of Cadmium] which results in increased expression of CUL9 mRNA (PMID 37236586)
- [Cadmium Chloride results in increased abundance of Cadmium] which results in increased expression of CUTAL mRNA (PMID 37236586)
- [Cadmium Chloride results in increased abundance of Cadmium] which affects the expression of CUTC mRNA (PMID 37236586)
- [Cadmium Chloride results in increased abundance of Cadmium] which results in decreased expression of CUX1 mRNA (PMID 37236586)
- [Cadmium Chloride results in increased abundance of Cadmium] which results in increased expression of CUX1 mRNA (PMID 28111341)
- [Cadmium Chloride results in increased abundance of Cadmium] which results in decreased expression of CWC22 mRNA (PMID 28111341)
- [Cadmium Chloride results in increased abundance of Cadmium] which results in increased expression of CWC22 mRNA (PMID 37325564)
- [Cadmium Chloride results in increased abundance of Cadmium] which results in decreased expression of CWC27 mRNA (PMID 37236586)
- [Cadmium Chloride results in increased abundance of Cadmium] which results in decreased expression of CWF19L2 mRNA (PMID 37236586)
- [Cadmium Chloride results in increased abundance of Cadmium] which results in decreased expression of CXCL1 mRNA (PMID 37236586)
- O(2)-vinyl-1-(pyrrolidin-1-yl)diazen-1-ium-1,2-diolate inhibits the reaction [Cadmium results in increased expression of CXCL1 mRNA] (PMID 15010501)
- [Cadmium Chloride results in increased abundance of Cadmium] which results in increased expression of CXCL10 mRNA (PMID 37236586)
- 2-(4-morpholinyl)-8-phenyl-4H-1-benzopyran-4-one inhibits the reaction [Cadmium results in increased expression of CXCL2 mRNA] (PMID 24449419)
- Asian ginseng inhibits the reaction [[cadmium sulfate results in increased abundance of Cadmium] which results in increased expression of CXCL2 mRNA] (PMID 36090678)
- Cadmium inhibits the reaction [Lipopolysaccharides results in increased expression of CXCL2 protein] (PMID 27496894)
- [cadmium sulfate results in increased abundance of Cadmium] which results in increased expression of CXCL2 mRNA (PMID 36090678)
- Dexamethasone inhibits the reaction [[cadmium sulfate results in increased abundance of Cadmium] which results in increased expression of CXCL2 mRNA] (PMID 36090678)
- O(2)-vinyl-1-(pyrrolidin-1-yl)diazen-1-ium-1,2-diolate inhibits the reaction [Cadmium results in increased expression of CXCL2 mRNA] (PMID 15010501)
- Selenium inhibits the reaction [Cadmium results in increased expression of CXCR7 mRNA] (PMID 29656123)
- [Cadmium Chloride results in increased abundance of Cadmium] which results in decreased expression of CXXC1 mRNA (PMID 37236586)
- [Cadmium Chloride results in increased abundance of Cadmium] which results in increased expression of CYB561A3 mRNA (PMID 37236586)
- [Cadmium Chloride results in increased abundance of Cadmium] which results in increased expression of CYB561D2 mRNA (PMID 37236586)
- [Cadmium Chloride results in increased abundance of Cadmium] which results in increased oxidation of CYB5R3 protein (PMID 30529385)
- [Cadmium Chloride results in increased abundance of Cadmium] which results in increased expression of CYBB mRNA (PMID 37236586)
- [Cadmium co-treated with Dietary Fats] results in increased expression of CYBB protein (PMID 36084736)
- [Cadmium co-treated with Palmitic Acid] results in increased expression of CYBB protein (PMID 36084736)
- [Cadmium Chloride results in increased abundance of Cadmium] which results in decreased expression of CYBRD1 mRNA (PMID 32645461)
- [Cadmium Chloride results in increased abundance of Cadmium] which results in increased oxidation of CYC1 protein (PMID 30529385)
- [Cadmium Chloride results in increased abundance of Cadmium] which affects the expression of CYGB mRNA (PMID 37236586)
- [Cadmium Chloride results in increased abundance of Cadmium] which results in decreased expression of CYLD mRNA (PMID 37236586)
- [Cadmium Chloride results in increased abundance of Cadmium] which results in decreased expression of CYP11A1 mRNA (PMID 32199951)
- Letrozole inhibits the reaction [Cadmium results in decreased expression of CYP11A1 mRNA] (PMID 35236366)
- Letrozole inhibits the reaction [Cadmium results in decreased expression of CYP11A1 protein] (PMID 35236366)
- [Cadmium Chloride results in increased abundance of Cadmium] which results in increased expression of CYP17A1 mRNA (PMID 37325564)
- Letrozole inhibits the reaction [Cadmium results in decreased expression of CYP17A1 mRNA] (PMID 35236366)
- Letrozole inhibits the reaction [Cadmium results in decreased expression of CYP17A1 protein] (PMID 35236366)
- [Cadmium Chloride results in increased abundance of Cadmium] which results in increased expression of CYP1A1 mRNA (PMID 37325564)
- Cadmium inhibits the reaction [Benzo(a)pyrene results in increased activity of CYP1A1 protein] (PMID 15337587)
- Cadmium inhibits the reaction [beta-Naphthoflavone results in increased activity of CYP1A1 protein] (PMID 15337587)
- Cadmium inhibits the reaction [Methylcholanthrene results in increased activity of CYP1A1 protein] (PMID 15337587)
- Cadmium inhibits the reaction [Tetrachlorodibenzodioxin results in increased activity of CYP1A1 protein] (PMID 15337587)
- Cadmium inhibits the reaction [Tetrachlorodibenzodioxin results in increased expression of CYP1A1 mRNA] (PMID 16517059)
- Cadmium promotes the reaction [Benzo(a)pyrene results in increased expression of CYP1A1 mRNA] (PMID 15337587)
- Cadmium promotes the reaction [Benzo(a)pyrene results in increased expression of CYP1A1 protein] (PMID 15337587)
- Cadmium promotes the reaction [beta-Naphthoflavone results in increased expression of CYP1A1 mRNA] (PMID 15337587)
- Cadmium promotes the reaction [beta-Naphthoflavone results in increased expression of CYP1A1 protein] (PMID 15337587)
- Cadmium promotes the reaction [Methylcholanthrene results in increased expression of CYP1A1 mRNA] (PMID 15337587)
- Cadmium promotes the reaction [Methylcholanthrene results in increased expression of CYP1A1 protein] (PMID 15337587)
- Cadmium promotes the reaction [Tetrachlorodibenzodioxin results in increased expression of CYP1A1 mRNA] (PMID 15337587)
- Cadmium promotes the reaction [Tetrachlorodibenzodioxin results in increased expression of CYP1A1 protein] (PMID 15337587)
- NFE2L2 protein affects the reaction [Cadmium results in increased expression of CYP1A1 mRNA] (PMID 31704714)
- [Cadmium Chloride results in increased abundance of Cadmium] which results in increased expression of CYP21A1 mRNA (PMID 37236586)
- [Cadmium co-treated with Arsenic co-treated with Mercury co-treated with Diclofenac co-treated with flumequine] results in decreased expression of CYP27A1 mRNA (PMID 38945390)
- [Sodium Selenite co-treated with Cadmium co-treated with Arsenic co-treated with Mercury co-treated with Diclofenac co-treated with flumequine] results in decreased expression of CYP27A1 mRNA (PMID 38945390)
- [Cadmium Chloride results in increased abundance of Cadmium] which results in increased expression of CYP2A5 mRNA (PMID 37236586)
- Cadmium results in increased expression of and results in increased activity of CYP2A5 protein (PMID 15041070, 16183037)
- NFE2L2 protein promotes the reaction [Cadmium results in increased expression of CYP2A5 mRNA] (PMID 15041070)
- [NFE2L2 protein affects the susceptibility to Cadmium] which results in increased expression of CYP2B10 mRNA (PMID 31704714)
- [Cadmium Chloride results in increased abundance of Cadmium] which results in increased expression of CYP2C38 mRNA (PMID 37236586)
- [Cadmium Chloride results in increased abundance of Cadmium] which affects the expression of CYP2C54 mRNA (PMID 37236586)
- [Cadmium Chloride results in increased abundance of Cadmium] which results in decreased expression of CYP2C70 mRNA (PMID 37236586)
- [Cadmium Chloride results in increased abundance of Cadmium] which results in decreased expression of CYP2J9 mRNA (PMID 37236586)
- [Cadmium Chloride results in increased abundance of Cadmium] which affects the expression of CYP2R1 mRNA (PMID 37236586)
- [Cadmium Chloride results in increased abundance of Cadmium] which results in increased expression of CYP2U1 mRNA (PMID 37236586)
- [Cadmium Chloride results in increased abundance of Cadmium] which results in decreased expression of CYP3A13 mRNA (PMID 37236586)
- [Cadmium Chloride results in increased abundance of Cadmium] which results in decreased expression of CYP4A10 mRNA (PMID 37236586)
- [Cadmium Chloride results in increased abundance of Cadmium] which results in decreased expression of CYP4A14 mRNA (PMID 37236586)
- [Cadmium Chloride results in increased abundance of Cadmium] which results in decreased expression of CYP4A32 mRNA (PMID 37236586)
- [Cadmium Chloride results in increased abundance of Cadmium] which results in increased expression of CYP4F13 mRNA (PMID 37236586)
- [Cadmium Chloride results in increased abundance of Cadmium] which results in decreased expression of CYP4F17 mRNA (PMID 37236586)
- [Cadmium Chloride results in increased abundance of Cadmium] which results in decreased expression of CYP4F18 mRNA (PMID 37325564)
- [Cadmium co-treated with Arsenic co-treated with Mercury co-treated with Diclofenac co-treated with flumequine] results in decreased expression of CYP7A1 mRNA (PMID 38945390)
- fexaramine inhibits the reaction [Cadmium results in increased expression of CYP7A1 mRNA] (PMID 35934034)
- [Neomycin co-treated with Ampicillin co-treated with Vancomycin co-treated with Metronidazole] inhibits the reaction [Cadmium results in increased expression of CYP7A1 mRNA] (PMID 35934034)
- Sodium Selenite inhibits the reaction [[Cadmium co-treated with Arsenic co-treated with Mercury co-treated with Diclofenac co-treated with flumequine] results in decreased expression of CYP7A1 mRNA] (PMID 38945390)
- [Cadmium Chloride results in increased abundance of Cadmium] which results in decreased expression of CYP7B1 mRNA (PMID 37236586)
- [Cadmium Chloride results in increased abundance of Cadmium] which results in decreased expression of CYP8B1 mRNA (PMID 37236586)
- [Cadmium Chloride results in increased abundance of Cadmium] which results in increased expression of CYRIB mRNA (PMID 37236586)
- [Cadmium Chloride results in increased abundance of Cadmium] which results in increased expression of CYS1 mRNA (PMID 37236586)
- [Cadmium Chloride results in increased abundance of Cadmium] which results in increased expression of CYTB mRNA (PMID 37325564)
- [Cadmium Chloride results in increased abundance of Cadmium] which results in increased expression of CYTH1 mRNA (PMID 37236586)
- [Cadmium Chloride results in increased abundance of Cadmium] which results in increased expression of CYTH2 mRNA (PMID 28111341)
- [Cadmium Chloride results in increased abundance of Cadmium] which results in decreased expression of CYTIP mRNA (PMID 37236586)
- [Cadmium Chloride results in increased abundance of Cadmium] which results in decreased expression of D16ERTD472E mRNA (PMID 37236586)
- [Cadmium Chloride results in increased abundance of Cadmium] which results in increased expression of D3ERTD751E mRNA (PMID 37236586)
- [Cadmium Chloride results in increased abundance of Cadmium] which results in increased expression of D5ERTD579E mRNA (PMID 37236586)
- [Tetradecanoylphorbol Acetate co-treated with [Cadmium Chloride results in increased abundance of Cadmium]] affects the expression of D6ERTD527E mRNA (PMID 31904401)
- [Cadmium Chloride results in increased abundance of Cadmium] which results in decreased expression of D7ERTD143E mRNA (PMID 37236586)
- [Cadmium Chloride results in increased abundance of Cadmium] which results in increased expression of DAB2 mRNA (PMID 37236586)
- [Cadmium Chloride results in increased abundance of Cadmium] which results in decreased expression of DAB2IP mRNA (PMID 37325564)
- [Cadmium Chloride results in increased abundance of Cadmium] which results in decreased expression of DACT1 mRNA (PMID 28111341)
- [Cadmium Chloride results in increased abundance of Cadmium] which results in increased expression of DALRD3 mRNA (PMID 37236586)
- [Cadmium Chloride results in increased abundance of Cadmium] which results in decreased expression of DAPK1 mRNA (PMID 37236586)
- [Cadmium Chloride results in increased abundance of Cadmium] which results in decreased expression of DAXX mRNA (PMID 37236586)
- [Cadmium Chloride results in increased abundance of Cadmium] which results in decreased expression of DAZAP1 mRNA (PMID 37236586)
- [Cadmium Chloride results in increased abundance of Cadmium] which results in decreased expression of DAZL protein (PMID 32199951)
- [Cadmium Chloride results in increased abundance of Cadmium] which results in increased expression of DBI mRNA (PMID 33387572, 37236586)
- [Cadmium Chloride results in increased abundance of Cadmium] which results in decreased expression of DBN1 mRNA (PMID 30614199)
- [Cadmium Chloride results in increased abundance of Cadmium] which results in decreased expression of DBN1 protein (PMID 30614199)
- [Cadmium Chloride results in increased abundance of Cadmium] which results in decreased expression of DBNL mRNA (PMID 37236586)
- [Cadmium Chloride results in increased abundance of Cadmium] which results in increased expression of DBP mRNA (PMID 37236586)
- [Cadmium Chloride results in increased abundance of Cadmium] which results in decreased expression of DBT mRNA (PMID 37236586)
- [Cadmium Chloride results in increased abundance of Cadmium] which results in decreased expression of DCAF10 mRNA (PMID 37236586)
- [Cadmium Chloride results in increased abundance of Cadmium] which results in decreased expression of DCAF6 mRNA (PMID 37236586)
- [Cadmium Chloride results in increased abundance of Cadmium] which results in increased expression of DCAKD mRNA (PMID 37236586)
- [Cadmium Chloride results in increased abundance of Cadmium] which results in increased expression of DCC mRNA (PMID 36114956)
- [Cadmium Chloride results in increased abundance of Cadmium] which results in increased expression of DCHS1 mRNA (PMID 37236586)
- [Cadmium Chloride results in increased abundance of Cadmium] which results in decreased expression of DCLK3 mRNA (PMID 37325564)
- [Cadmium Chloride results in increased abundance of Cadmium] which results in increased expression of DCLK3 mRNA (PMID 37236586)
- [Cadmium Chloride results in increased abundance of Cadmium] which results in decreased expression of DCLRE1C mRNA (PMID 37325564)
- [Cadmium Chloride results in increased abundance of Cadmium] which results in increased expression of DCLRE1C mRNA (PMID 37236586)
- [Cadmium Chloride results in increased abundance of Cadmium] which results in increased expression of DCN mRNA (PMID 37325564)
- [Cadmium Chloride results in increased abundance of Cadmium] which results in increased expression of DCPS mRNA (PMID 37236586)
- [Cadmium Chloride results in increased abundance of Cadmium] which results in decreased expression of DCTN3 mRNA (PMID 37236586)
- [Cadmium Chloride results in increased abundance of Cadmium] which results in decreased expression of DCTN6 mRNA (PMID 37236586)
- [Cadmium Chloride results in increased abundance of Cadmium] which results in increased expression of DCUN1D4 mRNA (PMID 37236586)
- [Cadmium Chloride results in increased abundance of Cadmium] which results in decreased expression of DCUN1D5 mRNA (PMID 37236586)
- [Cadmium Chloride results in increased abundance of Cadmium] which results in decreased expression of DCX protein (PMID 32735850)
